Type: chemical
Organism: Homo sapiens

Targets:
1. [this chemical] down-regulates the activity of UGT1A1 by chemical inhibition. PMID 21030469

Regulator: anthraflavic acid
Identifier: CHEBI:34250